Curated chemical-gene interactions, Comparative Toxicogenomics Database
Organism: Salmo salar

Effects on cell and tissue processes:
- [Dichlorodiphenyl Dichloroethylene affects regulation of cellular amino acid metabolic process] which results in decreased abundance of the compound, in Hepatocytes, Cells, Cultured (PMID 29148584)

Compound: aceglutamide (MeSH C032007)
